# Ganglioside Fuc-GM1(d20:0)

SwissLipids class SLM:000758479.
Synonyms: alpha-L-fucosyl-(1->2)-beta-D-galactosyl-(1->3)-N-acetyl-beta-D-galactosaminyl-(1->4)-[N-acetyl-alpha-neuraminosyl-(2->3)]-beta-D-galactosyl-(1->4)-beta-D-glucosyl-(1<->1')-ceramide(d20:0)(1-)
Parent class: alpha-L-fucosyl-(1->2)-beta-D-galactosyl-(1->3)-beta-D-N-acetylgalactosaminyl-(1->4)-[alpha-N-acetylneuraminosyl-(2->3)]-beta-D-galactosyl-(1->4)-beta-D-glucosyl-(11')-ceramide
Formula: C64H111N3O35R
SMILES: O([C@@H]1[C@H](O[C@@H](OC[C@@H]([C@@H](CCCCCCCCCCCCCCCCC)O)NC(*)=O)[C@@H]([C@H]1O)O)CO)[C@H]2[C@@H]([C@H]([C@H]([C@H](O2)CO)O[C@H]3[C@@H]([C@H]([C@H]([C@H](O3)CO)O)O[C@H]4[C@@H]([C@H]([C@H]([C@H](O4)CO)O)O)O[C@@H]5O[C@H]([C@H]([C@H]([C@@H]5O)O)O)C)NC(C)=O)O[C@@]6(C[C@@H]([C@H]([C@@](O6)([C@@H]([C@@H](CO)O)O)[H])NC(C)=O)O)C(=O)[O-])O
ChEBI: CHEBI:141676
Lipid structures in the class: 85